ZINC33468944
Homo sapiens, Comparative Toxicogenomics Database, MeSH C000612732

ZINC33468944 results in decreased activity of protein:
- CYP1A1 (PMID 26994845)

Effects on cell and tissue processes:
- ZINC33468944 results in decreased cellular metabolic process, in Breast, Cell Line, Tumor (PMID 26994845)
